Subnetworks 1, 2, and 4 of 9 networks in baicalin group
Systemic Revealing Pharmacological Signalling Pathway Networks in the Hippocampus of Ischaemia-Reperfusion Mice Treated with Baicalin. Haixia Li, et al. Evid Based Complement Alternat Med. 2013;2013:630723. PMC3870072, F5

Subnetworks 1, 2, and 4 of 9 networks in baicalin group. The subnetwork 1 primarily consisted of Shc, c-src, VEGF-A, paxillin, and SMAD3, and its major function was regulation of cellular metabolic process. The centre of subnetwork 2 is p21 whose major function was positive regulation of nitrogen compound metabolic process and positive regulation of cellular biosynthetic process. The centre of subnetwork 4 is cyclin D whose major function was positive regulation of macromolecule metabolic process.

Candidate Homo sapiens genes, from OCR of the figure and alias matching: RAN, RET, FOS, RELA, MAK, SP1, PAX2
